MRPL48 (mitochondrial ribosomal protein L48)
Signalling relations curated in SPIKE. Organism: Homo sapiens.

Upstream: MYC activates (+) MRPL48 by transcription regulation. MYC putative target genes [Zeller 2006, PMID 17093053]